Enzyme: sorbose reductase
EC 1.1.1.289
Class: Oxidoreductases > Acting on the CH-OH group of donors > With NAD+ or NADP+ as acceptor
Systematic name: D-glucitol:NADP+ oxidoreductase
Also called: Sou1p

[Reaction]
D-glucitol + NADP+ = L-sorbose + NADPH + H+

[Reactions in KEGG]
D-Sorbitol + NADP+ <=> L-Sorbose + NADPH + H+ (R07346)

[Substrates]
D-glucitol; NADP+

[Products]
L-sorbose; NADPH; H+

[Pathways]
Fructose and mannose metabolism (map00051)
Metabolic pathways (map01100)

[Comment]
The reaction occurs predominantly in the reverse direction. This enzyme can also convert D-fructose into D-mannitol, but more slowly. Belongs in the short-chain dehydrogenase family.

[Orthologs]
sorbose reductase (sr, K19633)
sorbose reductase (SOU1, K17742)

[History]
EC 1.1.1.289 created 2006

[References]
Greenberg JR et al. Candida albicans SOU1 encodes a sorbose reductase required for L-sorbose utilization. Yeast 22:957-69 (2005) PMID:16134116
Greenberg et al. Erratum report: Candida albicans SOU1 encodes a sorbose reductase required for L-sorbose utilization. Yeast 22:1171 (2005)
Sugisawa et al. Purification and properties of NADPH-linked L-sorbose reductase from Gluconobacter melanogenus N44-1. Agric Biol Chem 55:2043-2049 (1991)
Shinjoh M et al. NADPH-dependent L-sorbose reductase is responsible for L-sorbose assimilation in Gluconobacter suboxydans IFO 3291. J Bacteriol 184:861-3 (2002) PMID:11790761
